Organism: Homo sapiens
Source: DisGeNet, disease

Members (6):
FBXO38, HSPB1, HSPB3, HSPB8, RAX2, SIGMAR1

Category: Spinal muscular atrophy, Jerash type